The Mitochondrial Inner/Outer Membrane Fusion (MMF) Family (TC 1.N.6)
============================================================

Transporter Classification Database family. Class 1: Channels/Pores; subclass 1.N: . 2 transport systems.

1.N.6.1.1  The mitochondrial inner/outer membrane fusion complex, Fzo/Mgm1/Ugo1. Only the Ugo1 protein is a member of the MC superfamily, and PCD2 is a functional domain required for mitochondrial fusion. It has a single carrier domain (Coonrod et al. 2007).
Example: The Fzo/Mgm1/Ugo1 complex of Saccharomyces cerevisiae Fzo (P38297) Mgm1 (P32266) Ugo1 (Q03327) [Yeast]
Proteins: MGM1 (P32266) - Dynamin-like GTPase MGM1, mitochondrial - Saccharomyces cerevisiae (strain ATCC 204508 / S288c) (Baker's yeast) - 1 TMS - Mitochondrion inner membrane / Peripheral membrane protein / Intermembrane side; FZO1 (P38297) - Mitofusin FZO1 - Saccharomyces cerevisiae (strain ATCC 204508 / S288c) (Baker's yeast) - 2 TMS - Mitochondrion outer membrane / Multi-pass membrane protein; UGO1 (Q03327) - Mitochondrial fusion and transport protein UGO1 - Saccharomyces cerevisiae (strain ATCC 204508 / S288c) (Baker's yeast) - 4 TMS - Mitochondrion outer membrane / Single-pass type II membrane protein
Structures: 6JSJ
PMIDs: 7813418, 9685359, 9786948, 10562274, 11266460, 12808034, 14562095, 14562106, 15087460, 1532158, 7916673, 9169874, 8840505, 8516295, 12707284, 10037792, 12566426, 15096522, 16407407, 10930523, 9169867, 11257114, 14576278
Pfam: PF00350

1.N.6.1.2  The mammalian mitochondrial membrane fusion complex, Mitofusin 1/2 (Mfn1)/Mfn2/Optical Atrophy Protein 1 (OPA1) complex (the equivalent of the yeast Ugo1 protein)/dynamin-related protein 1 Drp1 (Chandhok et al. 2018). Mfn1 and Mfn2 are two very similar (60% identity) GTPase dynamin-like proteins in the outer mitochondrial membrane (members of the CDD P-loop[ NTPase Family) while OPA1 is a sequence divergent GTPase in the inner membrane (Chen and Chan, 2010). Mfn2 plays roles in mitochondrial fusion and mitochondrial endoplasmic reticulum interactions (Ranieri et al. 2013; Schneeberger et al. 2013). Mfn2, when defective can give rise to Charcot-Marie-Tooth disease, diabetes, neurodegenerative diseases, obesity and vascular diseases (Chandhok et al. 2018). It may also function in insulin-dependent myogenesis (Pawlikowska et al. 2007). Drp1 (DLP1, DNM1L) mediates membrane fusion and fission through oligomerization into membrane-associated tubular structures that wrap around the scission site to constrict and sever the mitochondrial membrane in a GTP hydrolysis-dependent mechanism (Smirnova et al. 2001; Taguchi et al. 2007). Sequences flanking the TMSs facilitate membrane fusion by mitofusin (Huang et al. 2017). Opa1 is a mitochondrial remodeling protein with a dual role in maintaining mitochondrial morphology and energetics by mediating inner membrane fusion and maintaining the cristae structure. This and the fusion/fission process by dynamins is described by Lee and Yoon 2018. MFN2 deficiency affects calcium homeostasis in lung adenocarcinoma cells via downregulation of UCP4 (Zhang et al. 2023). Inhibition of MFN1 restores tamoxifen-induced apoptosis in resistant cells by disrupting aberrant mitochondrial fusion dynamics (Song et al. 2024). Mfn2 regulates calcium homeostasis and suppresses PASMCs proliferation via interaction with IP3R3 to mitigate pulmonary arterial hypertension (Wang et al. 2025).
Example: Mfn1/Mfn2/OPA1/Drp1 complex of Homo sapiens Mfn1 or Fzo1B (Q8IWA4) Mfn2, Hsg or Fzo1A (O95140) OPA1 (O60313) Drp1 (O00429) [Animals]
Proteins: OPA1 (O60313) - Dynamin-like GTPase OPA1, mitochondrial - Homo sapiens (Human) - 1 TMS - Mitochondrion inner membrane / Single-pass membrane protein; MFN2 (O95140) - Mitofusin-2 - Homo sapiens (Human) - Mitochondrion outer membrane / Multi-pass membrane protein; MFN1 (Q8IWA4) - Mitofusin-1 - Homo sapiens (Human) - Cytoplasm; DNM1L (O00429) - Dynamin-1-like protein - Homo sapiens (Human) - 1 TMS
Structures: 3W6N, 3W6O, 3W6P, 4BEJ, 4H1U, 4H1V, 5WP9, 6JTG, 6JFK, 6JFL, 6JFM, 5GNR, 5GNS, 5GNT, 5GNU, 5GO4, 5GOE, 5GOF, 5GOM, 5YEW
OMIM: 608506, 601152, 608507, 609260, 125250, 165500, 605290
PMIDs: 11181170, 14702039, 16641997, 15489334, 9230308, 11751411, 11950885, 12475957, 12759376, 16959974, 12598526, 15322553, 9039502, 16710414, 17974005, 12499352, 15064763, 19608861, 15549395, 16437557, 9628581, 11810270, 11017079, 11017080, 16778770, 17924679, 11440988, 11440989, 12036970, 12566046, 14961560, 15531309, 15948788, 16240368, 16617242, 16513463, 18195150, 19319978, 19325939
Pfam: PF00350, PF04799